Luteolin
Carassius auratus, Comparative Toxicogenomics Database, MeSH D047311

Luteolin results in increased activity of protein:
- ESR1 (PMID 18980245)
